Glycan: (Glc)6
KEGG glycan G06632

Properties
- Mass: 990.9
- Composition: (Glc)6

Cross-references
- CCSD
- GlyTouCan: G98852IR
- JCGGDB: JCGG-STR012605
